Relations of Homo sapiens PROP1 in Comparative Toxicogenomics Database, through Pathway Commons

PROP1 is affected by 17beta-estradiol [PMID 23373633]; Resveratrol [PMID 23557933]; benzo[a]pyrene [PMID 27901495]; copper(II) oxide [PMID 22077320]; copper(II) sulfate [PMID 19549813].